# Calcineurin-Calmodulin complex, gamma-R2 variant
Organism: Mus musculus
Complex Portal accession: CPX-1051
Also called: PP2BC-CANB2-CALM complex; Protein phosphatase 2B complex; PP2B complex; CnA-CnB-Calm complex; Protein phosphatase 3 complex; CALM1:PPP3CC:PPP3R2; CALM2:PPP3CC:PPP3R2; CALM3:PPP3CC:PPP3R2
Assembly: Heterotrimer

A calcium-dependent, calmodulin-stimulated protein phosphatase complex that is activated by elevated cytoplasmic calcium ion concentrations. Important for many cellular activities such as homeostasis, angiogenesis, myogenesis, adipogenesis, osteogenesis, chondrocyte differentiation, cardiovascular system development, pancreatic beta-cell proliferation, hair follicle cell differentiation and remodeling, and activities of cells of the immune. Plays a pivotal role during nervous system development and in various functions of mature central and peripheral nervous system. Regulates the NFAT signaling cascade by binding to and dephosphorylating NFAT leading to nuclear translocation of this larger complex and increasing the DNA-binding affinity of the NFAT family of transcription factors. Calcineurin also promotes nuclear retention of NFAT by masking nuclear export signals (NES) and preventing NES-dependent nuclear export. Altered calcineurin-NFAT activation can mediate both neuroprotective and neurodegenerative signals. Modulates Ca2+-dependent inactivation (CDI) of voltage-gated L-type Ca2+ channels. CDI is initiated by Ca2+ binding to channel-associated calmodulin and subsequent activation of calcineurin, which is targeted to L channels by the A-kinase-anchoring protein AKAP5. Channel activity is activated by phosphorylation of AKAP5-bound Protein Kinase A.

Properties: Calcineurin substrates share a recognition sequence of the formula PxIxIT. At low calcium concentrations, the catalytic subunit (CnA) PPP3CA exists in an inactive state, where the autoinhibitory domain (AID) binds to the active-site cleft of the catalytic domain. Upon an increase in calcium concentration the regulatory subunits Calcineurin B (PPP3R1) and Calmodulin each bind four calcium ions causing a conformational change of the regulatory domain of CnA which leads to activation of the phosphatase.

Gene Ontology: calmodulin-dependent protein phosphatase activity (GO:0033192); cytosol (GO:0005829); negative regulation of calcium ion import across plasma membrane (GO:1905949); positive regulation of calcineurin-NFAT signaling cascade (GO:0070886); calcineurin complex (GO:0005955)

Components:
- iron(3+) (CHEBI:29034), 1 copy
- zinc(2+) (CHEBI:29105), 1 copy
- calcium(2+) (CHEBI:29108), 8 copies
- Ppp3cc (Serine/threonine-protein phosphatase 2B catalytic subunit gamma isoform, UniProt P48455), 1 copy
- UniProt P62204, 1 copy
- Ppp3r2 (Calcineurin subunit B type 2, UniProt Q63811), 1 copy

EC: 3.1.3.16
Rhea reactions: RHEA:20629, RHEA:47004
Evidence: biological system reconstruction evidence based on inference from background scientific knowledge used in manual assertion (ECO:0005547)
References: PMID 9660947, PMID 11123943, PMID 8631904, PMID 17640527, PMID 15757646, PMID 27597899, PMID 22343722, PMID 22688515, PMID 18296442, PMID 11015619